(S)-sec-butylamine + NAD(+) + H2O = butan-2-one + NH4(+) + NADH + H(+)
Rhea reaction RHEA:76851

Participants:
- (S)-sec-butylamine [(2S)-butan-2-aminium]: CHEBI:195454; formula C4H12N, charge 1; SMILES CC[C@H](C)[NH3+]
- NAD(+) [NAD(1−)]: CHEBI:57540; formula C21H26N7O14P2, charge -1; SMILES NC(=O)c1ccc[n+]([C@@H]2O[C@H](COP(=O)([O-])OP(=O)([O-])OC[C@H]3O[C@@H](n4cnc5c(N)ncnc54)[C@H](O)[C@@H]3O)[C@@H](O)[C@H]2O)c1
- H2O [water]: CHEBI:15377; formula H2O, charge 0; SMILES O
- butan-2-one: CHEBI:28398; formula C4H8O, charge 0; SMILES CCC(C)=O
- NH4(+) [ammonium]: CHEBI:28938; formula H4N, charge 1; SMILES [NH4+]
- NADH [NADH(2−)]: CHEBI:57945; formula C21H27N7O14P2, charge -2; SMILES NC(=O)C1=CN([C@@H]2O[C@H](COP(=O)([O-])OP(=O)([O-])OC[C@H]3O[C@@H](n4cnc5c(N)ncnc54)[C@H](O)[C@@H]3O)[C@@H](O)[C@H]2O)C=CC1
- H(+) [hydron]: CHEBI:15378; formula H, charge 1; SMILES [H+]
Reaction SMILES (left to right): CC[C@H](C)[NH3+].NC(=O)C1=CC=C[N+]([C@@H]2O[C@H](COP(=O)([O-])OP(=O)([O-])OC[C@H]3O[C@@H](N4C=NC5=C4N=CN=C5N)[C@H](O)[C@@H]3O)[C@@H](O)[C@H]2O)=C1.[H]O[H]>>CCC(C)=O.[H][N+]([H])([H])[H].NC(=O)C1=CN([C@@H]2O[C@H](COP(=O)([O-])OP(=O)([O-])OC[C@H]3O[C@@H](N4C=NC5=C4N=CN=C5N)[C@H](O)[C@@H]3O)[C@@H](O)[C@H]2O)C=CC1.[H+]
Status: approved, chemically balanced.
Comment: Published in: Itoh, N., Yachi, C. and Kudome, T. Determining a novel NAD+-dependent amine dehydrogenase with a broad substrate range from Streptomyces virginiae IFO 12827: purification and characterization. Journal of Molecular Catalysis B: Enzymatic 10 (2000) 281–290. DOI:10.1016/S1381-1177(00)00111-9
Specific form of: a secondary alkyl amine + NAD(+) + H2O = a ketone + NH4(+) + NADH + H(+) (RHEA:74175)

Enzymes curated in Swiss-Prot (1 proteins, 1 organisms):
- Streptomyces virginiae (Streptomyces cinnamonensis): ADK75_29445, Amine dehydrogenase (A0A0L8M630; experimental)
